A compound

[Properties]
  Formula: C7H11N3O
  Exact mass: 153.0902
  Mol weight: 153.18

[Reactions]
  Histamine + Acetyl-CoA <=> this compound + CoA (R02152, EC 2.3.1.-)

[Pathways]
  Histidine metabolism (map00340)

Name of this compound: 4-(beta-Acetylaminoethyl)imidazole
KEGG compound C05135
Also called: N-Acetylhistamine

[Cross-references]
  PubChem: 7555
  ChEBI: 28483
  PDB-CCD: AHN[PDBj]
  NIKKAJI: J205.971A
